L-tryptophan biosynthesis in Nocardia farcinica (strain IFM 10152)

Class: Amino-acid biosynthesis

Sub-pathway: L-tryptophan from chorismate
Step 2 of 5: Anthranilate phosphoribosyltransferase, gene trpD (NFA_17240), UniProt Q5YZ21, EC 2.4.2.18
  N-(5-phospho-beta-D-ribosyl)anthranilate + diphosphate = 5-phospho-alpha-D-ribose 1-diphosphate + anthranilate [RHEA:11768]
  Cofactors: Mg(2+)
  Function: Catalyzes the transfer of the phosphoribosyl group of 5-phosphorylribose-1-pyrophosphate (PRPP) to anthranilate to yield N-(5'-phosphoribosyl)-anthranilate (PRA).
  Evidence for the pathway: by sequence model
Step 5 of 5: Tryptophan synthase alpha chain, gene trpA (NFA_18620), UniProt Q5YYN3, EC 4.2.1.20
  (1S,2R)-1-C-(indol-3-yl)glycerol 3-phosphate + L-serine = D-glyceraldehyde 3-phosphate + L-tryptophan + H2O [RHEA:10532]
  Evidence for the pathway: by sequence model
